A human disease entry

## Genes
  VPS4A (vacuolar protein sorting 4 homolog A)

## Pathways
  Endocytosis (hsa04144)
  Necroptosis (hsa04217)

Name of this disease: CIMDAG syndrome
KEGG disease H02548
Category: Congenital malformation

CIMDAG syndrome is a multisystem disease characterized by cerebellar hypoplasia, cataracts, impaired intellectual development, congenital microcephaly, dystonia, dyserythropoietic anemia, and growth retardation. CIMDAG syndrome is caused by mutations in VPS4A, a critical enzyme regulating ESCRT function.

## Classification
  Human diseases in ICD-11 classification > 20 Developmental anomalies > Multiple developmental anomalies or syndromes > LD2F  Syndromes with multiple structural anomalies, without predominant body system involvement

## Cross-references
  ICD-11: LD2F.Y
  OMIM: 619273

## References
  Seu KG et al. VPS4A Mutations in Humans Cause Syndromic Congenital Dyserythropoietic Anemia due to Cytokinesis and Trafficking Defects. Am J Hum Genet 107:1149-1156 (2020) doi:10.1016/j.ajhg.2020.10.013
  Rodger C et al. De Novo VPS4A Mutations Cause Multisystem Disease with Abnormal Neurodevelopment. Am J Hum Genet 107:1129-1148 (2020) doi:10.1016/j.ajhg.2020.10.012
